Reaction: S-adenosyl-L-methionine:[protein]-N(omega)-methyl-L-arginine N-methyltransferase ([protein]-N(omega),N(omega)'-dimethyl-L-arginine-forming)
KEGG reaction R11218

## Equation
S-Adenosyl-L-methionine + Protein N(omega)-methyl-L-arginine <=> S-Adenosyl-L-homocysteine + Protein N(omega),N(omega)'-dimethyl-L-arginine

## Compounds
- S-Adenosyl-L-methionine (C00019, C15H22N6O5S)
- S-Adenosyl-L-homocysteine (C00021, C14H20N6O5S)
- Protein N(omega)-methyl-L-arginine (C04143, C8H15N5O2R2)
- Protein N(omega),N(omega)'-dimethyl-L-arginine (C21189, C9H17N5O2R2)

## Substrate-product pairs
- S-Adenosyl-L-methionine / S-Adenosyl-L-homocysteine (RC00003)
- Protein N(omega)-methyl-L-arginine / Protein N(omega),N(omega)'-dimethyl-L-arginine (RC03389)

## Enzymes
- type II protein arginine methyltransferase (EC 2.1.1.320)

## Orthologs
- type II protein arginine methyltransferase (PRMT5, HSL7, K02516): human PRMT5; budding yeast HSL7; Arabidopsis SKB1
- type II protein arginine methyltransferase (PRMT9, K19737): human PRMT9

## Comment
- following after R11216

## Cross-references
- RHEA: 48115
